Pentose phosphate pathway in Lactococcus lactis subsp. cremoris (strain MG1363)

Class: Carbohydrate degradation

Sub-pathway: D-ribose 5-phosphate from D-ribulose 5-phosphate (non-oxidative stage)
Step 1 of 1: Ribose-5-phosphate isomerase A, gene rpiA (llmg_2511), UniProt A2RP28, EC 5.3.1.6
  aldehydo-D-ribose 5-phosphate = D-ribulose 5-phosphate [RHEA:14657]
  Evidence for the pathway: by sequence model

Sub-pathway: D-ribulose 5-phosphate from D-glucose 6-phosphate (oxidative stage)
Step 3 of 3: 6-phosphogluconate dehydrogenase, decarboxylating, gene gnd (llmg_0586), UniProt P96789, EC 1.1.1.44
  6-phospho-D-gluconate + NADP(+) = D-ribulose 5-phosphate + CO2 + NADPH [RHEA:10116]
  Evidence for the pathway: by similarity
